Relations of Homo sapiens LRIT1 in Comparative Toxicogenomics Database, through Pathway Commons
This database curates links between chemicals and genes. Its gene-to-gene pairs are inferred by rule, often only because both genes are linked to the same chemical, so the cited papers may not show a direct effect.

LRIT1 is affected by 2,2',4,4',5,5'-hexachlorobiphenyl [PMID 23146750]; 4,4'-sulfonyldiphenol [PMID 31601247]; CGP 52608 [PMID 28238834]; Resveratrol [PMID 23557933]; aflatoxin B1 [PMID 27153756]; benzo[a]pyrene [PMID 27901495]; bisphenol A [PMID 23146750, 25181051, 33221593]; bisphenol F [PMID 31601247].
LRIT1 is in a complex with RORA.